EC 1.3.1.93: very-long-chain enoyl-CoA reductase (BRENDA)
Reaction: a very-long-chain acyl-CoA + NADP+ = a very-long-chain trans-2,3-dehydroacyl-CoA + NADPH + H+
Class: Oxidoreductases > Acting on the CH-CH group of donors > With NAD+ or NADP+ as acceptor
Synonyms: At3g55360, CER10, EC 2.3.1.119, ECR, ECR1, ECR2, enoyl reductase, TER, trans-2-enoyl-CoA reductase, TSC13, very-long-chain enoyl-CoA reductase
MetaCyc pathways: (4Z,7Z,10Z,13Z,16Z)-docosa-4,7,10,13,16-pentaenoate biosynthesis II (4-desaturase); (4Z,7Z,10Z,13Z,16Z)-docosapentaenoate biosynthesis (6-desaturase); (9Z)-tricosene biosynthesis; arachidonate biosynthesis I (6-desaturase, lower eukaryotes); arachidonate biosynthesis III (6-desaturase, mammals); arachidonate biosynthesis IV (8-detaturase, lower eukaryotes); arachidonate biosynthesis V (8-detaturase, mammals); docosahexaenoate biosynthesis I (lower eukaryotes); docosahexaenoate biosynthesis III (6-desaturase, mammals); docosahexaenoate biosynthesis IV (4-desaturase, mammals); hydroxylated fatty acid biosynthesis (plants); icosapentaenoate biosynthesis I (lower eukaryotes); icosapentaenoate biosynthesis II (6-desaturase, mammals); icosapentaenoate biosynthesis III (8-desaturase, mammals); icosapentaenoate biosynthesis V (8-desaturase, lower eukaryotes); juniperonate biosynthesis; sciadonate biosynthesis; sphingosine and sphingosine-1-phosphate metabolism; stearate biosynthesis I (animals); ultra-long-chain fatty acid biosynthesis; very long chain fatty acid biosynthesis I; very long chain fatty acid biosynthesis II
BRENDA pathways: lipid metabolism
KEGG pathways: Biosynthesis of unsaturated fatty acids; Fatty acid elongation

Protein in Saccharomyces cerevisiae: TSC13 (Q99190) [Paul 2007, Kvam 2005, Kohlwein 2001]; studied in [Wakashima 2014a, Lehka 2017, Wakashima 2014b]
Natural substrates and products in Saccharomyces cerevisiae: a very-long-chain trans-2,3-dehydroacyl-CoA + NADPH + H+ -> a very-long-chain acyl-CoA + NADP+ [Wakashima 2014a, Wakashima 2014b]; trans-2-hexadecenoyl-CoA + NADPH + H+ -> palmitoyl-CoA + NADP+ [Wakashima 2014a, Wakashima 2014b]
Cofactors in Saccharomyces cerevisiae: NADPH [Wakashima 2014a, Wakashima 2014b]
Function in Saccharomyces cerevisiae: metabolism (enzyme Tsc13p is sequestered into nucleus-vacuole junctions from the peripheral endoplasmic reticulum through Vac8p-independent interactions with Nvj1p. During nutrient limitation, Tsc13p is incorporated into piecemeal microautophagy vesicles in an Nvj1p-dependent manner. The lumenal diameters of piecemeal microautophagy blebs and vesicles are significantly reduced in tsc13 and tsc13 elo3 mutant cells. Piecemeal microautophagy structures are also smaller in cells treated with cerulenin, an inhibitor of de novo fatty acid synthesis and elongation. The targeting of Tsc13p-green fluorescent protein into nucleus-vacuole junctions is perturbed by cerulenin) [Kvam 2005]; physiological function (the tsc13 mutant accumulates high levels of long-chain bases as well as ceramides that harbor fatty acids with chain lengths shorter than 26 carbons. These phenotypes are exacerbated by the deletion of either the ELO2 or ELO3 gene, both of which are required for synthesis of very long chain fatty acids. Compromising the synthesis of malonyl coenzyme A by inactivating acetyl-CoA carboxylase in a tsc13 mutant is lethal) [Kohlwein 2001]; malfunction (ectopic expression of human trans-2-enoyl-CoA reductase TER in Saccharomyces cerevisiae TER homologue Tsc13-lowered cells causes recovery in the deficient sphingosine 1-phosphate metabolic pathway, lethality of VLCFA-deficient mutations) [Wakashima 2014a, Wakashima 2014b]; metabolism (TER is involved sphingosine degradation within sphingolipids in the S1P metabolic pathway. trans-2-enoyl-CoA reductase TER catalyzes the saturation step of the sphingosine 1-phosphate (S1P) metabolic pathway. The pathways of sphingolipid degradation and synthesis, overview) [Wakashima 2014a, Wakashima 2014b]; physiological function (the trans-2-enoyl-CoA reductase, TER, functions in very long-chain fatty acid (VLCFA) synthesis and is involved in the fatty acid elongation cycle, where palmitic acid synthesized by fatty acid synthase or fatty acids taken from foods are elongated to very long-chain fatty acids (VLCFAs) with carbon chain lengths greater than 20) [Wakashima 2014a, Wakashima 2014b]; homology modeling of Tsc13 based on the structure of a trans-2-enoyl reductase from Homo sapiens, PDB ID 1YXM [Lehka 2017]; physiological function (the enoyl reductase Tsc13 is responsible for the accumulation of phloretic acid via reduction of p-coumaroyl-CoA. Tsc13 is an essential enzyme involved in fatty acid synthesis and cannot be deleted) [Lehka 2017]
Localisation in Saccharomyces cerevisiae: microsome (the N and C termini of the enzyme reside in the cytoplasm, and six putative membrane-spanning domains have been identified. The N-terminal domain including the first membrane-spanning segment contains sufficient information for targeting to the endoplasmic reticulum membrane) [Paul 2007]; endoplasmic reticulum (protein accumulates at nucleus-vacuole junctions) [Kvam 2005]; endoplasmic reticulum (highly enriched in a structure marking nuclear-vacuolar junctions) [Kohlwein 2001]; endoplasmic reticulum [Wakashima 2014a, Wakashima 2014b]
Post-translational modification in Saccharomyces cerevisiae: no glycoprotein (the native glycosylation sites at residues 38 and 255 of the enzyme are not modified) [Paul 2007]
Variants in Saccharomyces cerevisiae: D77A (mutation is not critical for function, mutant is able to complement an enzyme deletion mutant) [Paul 2007]; E144A (mutation is not critical for function, mutant is able to complement an enzyme deletion mutant) [Paul 2007]; E259A (mutation is not critical for function, mutant is able to complement an enzyme deletion mutant) [Paul 2007]; E91A (mutation is not critical for function, mutant is able to complement an enzyme deletion mutant) [Paul 2007]; H137A (mutation is not critical for function, mutant is able to complement an enzyme deletion mutant) [Paul 2007]; H149A (mutation is not critical for function, mutant is able to complement an enzyme deletion mutant) [Paul 2007]; K140A (mutant is not able to complement an enzyme deletion mutant. Mutant protein is present at wild-type levels and does not show altered membrane topology) [Paul 2007]; K76A (mutation is not critical for function, mutant is able to complement an enzyme deletion mutant) [Paul 2007]; R141A (mutant is not able to complement an enzyme deletion mutant. Mutant protein is present at wild-type levels and does not show altered membrane topology) [Paul 2007]; Y103A (mutation is not critical for function, mutant is able to complement an enzyme deletion mutant) [Paul 2007]; Y138A (mutant is not able to complement an enzyme deletion mutant, protein is unstable) [Paul 2007]; YRF50 cells (BY4741,pTSC13::KanMX4-tTA-ptetO7) are constructed by replacing the promoter of the TSC13 gene (pTSC13) with tetO7 promoter (ptetO7) using the KanMX4-tTA-ptetO7 cassette from the pCM225 plasmid. Strains ABY83 and ABY80 cells are constructed by deletion of the TSC13 gene in BY4741 cells bearing the pTW6 or pAB119 plasmid, respectively, using a tsc13DELTA::LEU2 fragment by homologous recombination. Generation of Saccharomyces cerevisiae Tsc13-lowered cells [Wakashima 2014a, Wakashima 2014b]; with the aim of commercially interesting production of phenylpropanoids, such as flavonoids and stilbenoids, site saturation mutagenesis is used for modification of the enzyme to reduce the side activity without disrupting the natural function, identification of a number of amino acid changes which slightly increase flavonoid production but without reducing the formation of side product. The complementation of TSC13 by the gene homologue from plants essentially eliminates the unwanted side reaction, while retaining the productivity of phenylpropanoids in a simulated fed batch fermentation. The native open reading frame (ORF) of TSC13 is replaced by gene homologues from Arabidospis thaliana (AtECR), Gossypium hirsutum (GhECR2) and Malus domestica (MdECR), using a split URA3 cassette under the control of the native TSC13 promoter [Lehka 2017]
Subunits in Saccharomyces cerevisiae: Tsc13p coimmunoprecipitates with Elo2p and Elo3p, which are required for veryl long chain fatty acid synthesis, suggesting that the elongating proteins are organized in a complex [Kohlwein 2001]
Cloning in Saccharomyces cerevisiae: gene TSC13, recombinant expression as N-terminal FLAG3-tagged enzyme from pAKNF313 and pAKNF315, or as N-terminal HA2-tagged enzyme [Wakashima 2014a, Wakashima 2014b]; gene TSC13, TSC13 SSM library screening [Lehka 2017]
Names used in Saccharomyces cerevisiae: TSC13 [Kvam 2005, Kohlwein 2001, Wakashima 2014a, Lehka 2017, Wakashima 2014b]; enoyl reductase [Kohlwein 2001, Lehka 2017]; TER [Wakashima 2014a, Wakashima 2014b]; trans-2-enoyl-CoA reductase [Wakashima 2014a, Wakashima 2014b]

Protein in Gossypium hirsutum: ECR1 (A9XUG7), ECR2 (A9XUG8) [Song 2009]
Cofactors in Gossypium hirsutum: NADPH (enzyme harbours a non-classical NADPH binding site) [Song 2009]
Function in Gossypium hirsutum: physiological function (heterologous expression functionally complements the temperature-sensitive phenotype of a yeast tsc13 mutant that is dfficient in enoyl reductase activity) [Song 2009]; physiological function (heterologous expression functionally complements the temperature-sensitive phenotype of a yeast tsc13 mutant that is dfficient in enoyl reductase activity. Tsc13 cells expressing the reductase produce very long chain fatty acids, espcially C26:0) [Song 2009]
Expression in Gossypium hirsutum: up-regulated (expression is about 9fold upregulated during cotton fibre elongation) [Song 2009]; up-regulated (expression is upregulated during cotton fibre elongation) [Song 2009]
Source tissue in Gossypium hirsutum: cotton fiber (predominantly expressed in the fibres and young leaves) [Song 2009]; flower (low expression in root, stem, mature leaves, and flowers) [Song 2009]; leaf (predominantly expressed in the fibres and young leaves, low expression in root, stem, mature leaves, and flowers) [Song 2009]; root (low expression in root, stem, mature leaves, and flowers) [Song 2009]; stem (low expression in root, stem, mature leaves, and flowers) [Song 2009]
Variants in Gossypium hirsutum: G225A (mutant is not able to complement the growth defect of a yeast tsc13 mutant) [Song 2009]; G234A (mutant is not able to complement the growth defect of a yeast tsc13 mutant) [Song 2009]; I231A (mutant is not able to complement the growth defect of a yeast tsc13 mutant) [Song 2009]; P232A (mutant is not able to complement the growth defect of a yeast tsc13 mutant) [Song 2009]
Names used in Gossypium hirsutum: ECR1 [Song 2009]; ECR2 [Song 2009]; trans-2-enoyl-CoA reductase [Song 2009]

Protein in Homo sapiens: TECR (Q9NZ01) [Wakashima 2014a, Wakashima 2014b]
Natural substrates and products in Homo sapiens: a very-long-chain trans-2,3-dehydroacyl-CoA + NADPH + H+ -> a very-long-chain acyl-CoA + NADP+ [Wakashima 2014a, Wakashima 2014b]; trans-2-hexadecenoyl-CoA + NADPH + H+ -> palmitoyl-CoA + NADP+ [Wakashima 2014a, Wakashima 2014b]
Cofactors in Homo sapiens: NADPH [Wakashima 2014a, Wakashima 2014b]
Function in Homo sapiens: malfunction (in membrane fractions prepared from TER siRNA-treated HeLa cells, the conversion of trans-2-hexadecenoyl-CoA to palmitoyl-CoA is largely impaired, and only a small amount of palmitoyl-CoA is produced. Instead, trans-2-hexadecenoyl-CoA is the main product, and C14:0-CoA is also detected) [Wakashima 2014a, Wakashima 2014b]; metabolism (TER is involved sphingosine degradation within sphingolipids in the S1P metabolic pathway. trans-2-enoyl-CoA reductase TER catalyzes the saturation step of the sphingosine 1-phosphate (S1P) metabolic pathway. The pathways of sphingolipid degradation and synthesis, overview. Ectopic expression of human trans-2-enoyl-CoA reductase TER in Saccharomyces cerevisiae TER homologue Tsc13-lowered cells causes recovery in the deficient sphingosine 1-phosphate metabolic pathway) [Wakashima 2014a, Wakashima 2014b]; physiological function (the trans-2-enoyl-CoA reductase, TER, functions in very long-chain fatty acid (VLCFA) synthesis and is involved in the fatty acid elongation cycle, where palmitic acid synthesized by fatty acid synthase or fatty acids taken from foods are elongated to very long-chain fatty acids (VLCFAs) with carbon chain lengths greater than 20) [Wakashima 2014a, Wakashima 2014b]
Localisation in Homo sapiens: endoplasmic reticulum [Wakashima 2014a, Wakashima 2014b]
Source tissue in Homo sapiens: HeLa cell [Wakashima 2014a, Wakashima 2014b]; Hep-G2 cell [Wakashima 2014a, Wakashima 2014b]; hepatocyte [Wakashima 2014a, Wakashima 2014b]
Variants in Homo sapiens: HeLa cells are transfected with control siRNA or TER si RNA, siRNA-generated enzyme knockout mutant. Knockdown of TER in HeLa cells causes decreased sphingosine 1-phosphate metabolism in vitro and a reduction in the dihydrosphingosine metabolism [Wakashima 2014a, Wakashima 2014b]
Cloning in Homo sapiens: gene TECR, cloning from liver cDNA, Ectopic expression of human trans-2-enoyl-CoA reductase TER in Saccharomyces cerevisiae TER homologue Tsc13-lowered cells [Wakashima 2014a, Wakashima 2014b]
Names used in Homo sapiens: TER [Wakashima 2014a, Wakashima 2014b]; trans-2-enoyl-CoA reductase [Wakashima 2014a, Wakashima 2014b]

Protein in Rattus norvegicus: Tecr (Q64232) [Wakashima 2014a, Wakashima 2014b]
Natural substrates and products in Rattus norvegicus: a very-long-chain trans-2,3-dehydroacyl-CoA + NADPH + H+ -> a very-long-chain acyl-CoA + NADP+ [Wakashima 2014a, Wakashima 2014b]; trans-2-hexadecenoyl-CoA + NADPH + H+ -> palmitoyl-CoA + NADP+ [Wakashima 2014a, Wakashima 2014b]
Cofactors in Rattus norvegicus: NADPH [Wakashima 2014a, Wakashima 2014b]
Function in Rattus norvegicus: metabolism (TER is involved sphingosine degradation within sphingolipids in the S1P metabolic pathway. trans-2-enoyl-CoA reductase TER catalyzes the saturation step of the sphingosine 1-phosphate (S1P) metabolic pathway. The pathways of sphingolipid degradation and synthesis, overview) [Wakashima 2014a, Wakashima 2014b]; physiological function (the trans-2-enoyl-CoA reductase, TER, functions in very long-chain fatty acid (VLCFA) synthesis and is involved in the fatty acid elongation cycle, where palmitic acid synthesized by fatty acid synthase or fatty acids taken from foods are elongated to very long-chain fatty acids (VLCFAs) with carbon chain lengths greater than 20) [Wakashima 2014a, Wakashima 2014b]
Localisation in Rattus norvegicus: endoplasmic reticulum [Wakashima 2014a, Wakashima 2014b]
Source tissue in Rattus norvegicus: IEC-6 cell [Wakashima 2014a, Wakashima 2014b]; intestinal epithelial cell [Wakashima 2014a, Wakashima 2014b]; neuronal cell [Wakashima 2014a, Wakashima 2014b]; PC-12 cell [Wakashima 2014a, Wakashima 2014b]
Cloning in Rattus norvegicus: gene TECR [Wakashima 2014a, Wakashima 2014b]
Names used in Rattus norvegicus: TER [Wakashima 2014a, Wakashima 2014b]; trans-2-enoyl-CoA reductase [Wakashima 2014a, Wakashima 2014b]

Protein in Arabidopsis thaliana: ECR (Q9M2U2) [Paul 2007, Gable 2004, Zheng 2005]
Function in Arabidopsis thaliana: physiological function (heterologous expression functionally complements the temperature-sensitive phenotype of a yeast tsc13 mutant that is dfficient in enoyl reductase activity. The heterologous protein interacts physically with the Elo2p and Elo3p components of the yeast elongase complex. Gene apparently encodes the sole enoyl reductase activity associated with microsomal fatty acid elongation in Arabidopsis thaliana) [Gable 2004]; physiological function (gene disruption results in a reduction of cuticular wax load and affects very long chain fatty acid composition of seed triacylglycerols and sphingolipids. Epidermal and seed-specific silencing of enzyme activity results in a reduction of cuticular wax load and the very long chaind fatty acid content of seed triacylglycerols, respectively, with no effects on plant morphogenesis. Cellular analysis reveals aberrant endocytic membrane traffic and defective cell expansion underlying the morphological defects of the disruption mutants) [Zheng 2005]
Localisation in Arabidopsis thaliana: microsome (presence of six putative membrane-spanning domains) [Paul 2007]; endoplasmic reticulum [Zheng 2005]
Post-translational modification in Arabidopsis thaliana: no glycoprotein (the native glycosylation sites at residues N76 and N244 of the enzyme are not modified) [Paul 2007]
Subunits in Arabidopsis thaliana: heterologously expressed protein interacts physically with the Elo2p and Elo3p components of the yeast elongase complex [Gable 2004]
Names used in Arabidopsis thaliana: TSC13 [Paul 2007]; enoyl reductase [Gable 2004]; At3g55360 [Zheng 2005]

Protein in Elaeis guineensis: oil palm [Zheng 2019]
Natural substrates and products in Elaeis guineensis: a very-long-chain trans-2,3-dehydroacyl-CoA + NADPH + H+ -> a very-long-chain acyl-CoA + NADP+ [Zheng 2019]
Substrates and products in Elaeis guineensis: novel micro RNA R201 is involved in the catalysis of the enoyl-CoA reduction to an acyl-CoA by targeting the enzyme [Zheng 2019]
Cofactors in Elaeis guineensis: NADPH [Zheng 2019]
Source tissue in Elaeis guineensis: mesocarp [Zheng 2019]
Names used in Elaeis guineensis: ECR [Zheng 2019]; very-long-chain enoyl-CoA reductase [Zheng 2019]

Protein in Saccharomyces cerevisiae BY4741: studied in [Wakashima 2014a, Wakashima 2014b]
Natural substrates and products in Saccharomyces cerevisiae BY4741: a very-long-chain trans-2,3-dehydroacyl-CoA + NADPH + H+ -> a very-long-chain acyl-CoA + NADP+ [Wakashima 2014a, Wakashima 2014b]; trans-2-hexadecenoyl-CoA + NADPH + H+ -> palmitoyl-CoA + NADP+ [Wakashima 2014a, Wakashima 2014b]

References:
[Song 2009] Song, W.Q.; Qin, Y.M.; Saito, M.; Shirai, T.; Pujol, F.M.; Kastaniotis, A.J.; Hiltunen, J.K.; Zhu, Y.X. Characterization of two cotton cDNAs encoding trans-2-enoyl-CoA reductase reveals a putative novel NADPH-binding motif (2009), J. Exp. Bot., 60, 1839-1848.
[Paul 2007] Paul, S.; Gable, K.; Dunn, T. A six-membrane-spanning topology for yeast and Arabidopsis Tsc13p, the enoyl reductases of the microsomal fatty acid elongating system (2007), J. Biol. Chem., 282, 19237-19246.
[Gable 2004] Gable, K.; Garton, S.; Napier, J.A.; Dunn, T.M. Functional characterization of the Arabidopsis thaliana orthologue of Tsc13p, the enoyl reductase of the yeast microsomal fatty acid elongating system (2004), J. Exp. Bot., 55, 543-545.
[Kvam 2005] Kvam, E.; Gable, K.; Dunn, T.M.; Goldfarb, D.S. Targeting of Tsc13p to nucleus-vacuole junctions: a role for very-long-chain fatty acids in the biogenesis of microautophagic vesicles (2005), Mol. Biol. Cell, 16, 3987-3998.
[Kohlwein 2001] Kohlwein, S.D.; Eder, S.; Oh, C.S.; Martin, C.E.; Gable, K.; Bacikova, D.; Dunn, T. Tsc13p is required for fatty acid elongation and localizes to a novel structure at the nuclear-vacuolar interface in Saccharomyces cerevisiae (2001), Mol. Cell. Biol., 21, 109-125.
[Zheng 2005] Zheng, H.; Rowland, O.; Kunst, L. Disruptions of the Arabidopsis enoyl-CoA reductase gene reveal an essential role for very-long-chain fatty acid synthesis in cell expansion during plant morphogenesis (2005), Plant Cell, 17, 1467-1481.
[Wakashima 2014a] Wakashima, T.; Abe, K.; Kihara, A. Dual functions of the trans-2-enoyl-CoA reductase TER in the sphingosine 1-phosphate metabolic pathway and in fatty acid elongation (2014), J. Biol. Chem., 289, 24736-24748.
[Lehka 2017] Lehka, B.J.; Eichenberger, M.; Bjoern-Yoshimoto, W.E.; Vanegas, K.G.; Buijs, N.; Jensen, N.B.; Dyekjaer, J.D.; Jenssen, H.; Simon, E.; Naesby, M. Improving heterologous production of phenylpropanoids in Saccharomyces cerevisiae by tackling an unwanted side reaction of Tsc13, an endogenous double-bond reductase (2017), FEMS Yeast Res., 17, fox004 .
[Wakashima 2014b] Wakashima, T.; Abe, K.; Kihara, A. Dual functions of the trans-2-enoyl-CoA reductase TER in the sphingosine 1-phosphate metabolic pathway and in fatty acid elongation (2014), J. Biol. Chem., 289, 24736-24748 .
[Zheng 2019] Zheng, Y.; Chen, C.; Liang, Y.; Sun, R.; Gao, L.; Liu, T.; Li, D. Genome-wide association analysis of the lipid and fatty acid metabolism regulatory network in the mesocarp of oil palm (Elaeis guineensis Jacq.) based on small noncoding RNA sequencing (2019), Tree Physiol., 39, 356-371 .